spermine monoaldehyde (cpd39627) in ModelSEED biochemistry

formula C10H26N3O, charge 3; SMILES [NH3+]CCC[NH2+]CCCC[NH2+]CCC=O; InChIKey ADZORAWYLNDBGZ-UHFFFAOYSA-Q

ChEBI 180903

Formed in:
- H2O + O2 + Spermine => NH3 + H2O2 + spermine monoaldehyde (rxn56671)
Consumed in:
- spermine monoaldehyde <=> Spermidine + Propenal (rxn56672)
- H2O + NAD + spermine monoaldehyde <=> NADH + 2 H+ + N-(2-carboxyethyl)spermidine (rxn56676)